Proposed model for iAs-induced birth defects via the GR pathway
Systems Biology and Birth Defects Prevention: Blockade of the Glucocorticoid Receptor Prevents Arsenic-Induced Birth Defects. Bhavesh K. Ahir, et al. Environ Health Perspect. 2013 Mar;121(3):332-338. PMC3616967, F4

Proposed model for iAs-induced birth defects via the GR pathway. iAs appears to induce birth defects in the chick embryo as a result of signaling through the GR [also known as NR3C1 (nuclear receptor subfamily 3, group C, member 1)] pathway. Gene members of the GR pathway are shown in red (associated with embryonic development) or green (associated with developmental disorders). In embryos with inhibited signaling of the GR pathway via cortexolone, the iAs-induced birth defects are prevented.

Possible Homo sapiens genes, matched automatically to the figure's text: NR3C1, NFKBIA, CCND1, PXN, SMAD2, SRF, VHL, NOS3, STAT3, RELA, CTNNB1, NOS2, BCL2, CASP3, RB1, FAS
